Organism: Mus musculus
Source: UbiBrowser, known E3 ligase substrates

Substrates (4):
- Aurka (aurora kinase A): PMID 22199232
- Plk1 (polo like kinase 1): PMID 22199232
- Hdac1 (histone deacetylase 1): PMID 22199232
- Chfr (checkpoint with forkhead and ring finger domains): PMID 22199232

E3 family: RING
E3 ubiquitin ligase: Chfr (checkpoint with forkhead and ring finger domains)
